Peptidyl-diphthamide biosynthesis in Saccharolobus islandicus (strain M.14.25 / Kamchatka #1) (Sulfolobus islandicus)

Class: Protein modification

Member: Diphthine synthase, gene dphB (M1425_1273), UniProt C3MYP9, EC 2.1.1.98
  2-[(3S)-amino-3-carboxypropyl]-L-histidyl-[translation elongation factor 2] + 3 S-adenosyl-L-methionine = diphthine-[translation elongation factor 2] + 3 S-adenosyl-L-homocysteine + 3 H(+) [RHEA:36415]
  Evidence for the pathway: by sequence model
